Higher fatty acid (cpd00487) in ModelSEED biochemistry

formula C3H5O2R, charge 0, mass 73.0; SMILES *CCC(=O)O

Synonyms: 2,3-saturated fatty acid; Long-chain fatty acid; Odd-Straight-Chain-234-Sat-FA; a 2,3-saturated fatty acid; an odd numbered straight chain 2,3,4-saturated fatty acid

KEGG C00638; MetaCyc Odd-Straight-Chain-234-Sat-FA; ChEBI 76928

Formed in:
- 2 NADPH + Acetyl-CoA + 2 H+ + Malonyl-CoA <=> 2 NADP + 2 CoA + CO2 + Higher fatty acid (rxn03515, EC 2.3.1.85)
- H2O + Long-chain-fatty-acyl ethyl ester <=> Ethanol + Higher fatty acid (rxn06215, EC 3.1.1.67)
- NADPH [inside] + Acetyl-CoA [outside] + H+ [inside] + Malonyl-CoA [inside] <=> NADP [inside] + CoA [inside] + CO2 [inside] + Higher fatty acid [outside] (rxn06876, EC 2.3.1.85)
- NADPH + Acetyl-CoA + H+ + Malonyl-CoA <=> 2 H2O + 2 NADP + 2 CoA + 2 CO2 + Higher fatty acid (rxn15527, EC 2.3.1.85)
- H2O + Long-chain acyl-CoA <=> CoA + 2 H+ + Higher fatty acid (rxn16288, EC 3.1.2.2)
- 2 NADPH + Acetyl-CoA + 2 H+ + Malonyl-CoA <=> H2O + 2 NADP + 2 CoA + CO2 + Higher fatty acid (rxn39489)
- O2 + FMNH2 + Long-chain aldehyde <=> H2O + FMN + Higher fatty acid + hn (rxn40320)
- H2O + NAD + Long-chain aldehyde <=> NADH + H+ + Higher fatty acid (rxn42318)
Consumed in:
- ATP + Higher fatty acid + ACP <=> PPi + AMP + H+ + Acyl-[acyl-carrier protein] (rxn05996, EC 6.2.1.20)
- ATP + Higher fatty acid + Protein L-cysteine <=> PPi + AMP + H+ + Acyl-protein thioester (rxn39295)
- ATP + CoA + Higher fatty acid <=> PPi + AMP + H+ + Short-chain acyl-CoA (rxn46261)
- H2O2 + Higher fatty acid <=> H2O + H+ + 3-Hydroxymonocarboxylic acid (rxn52612)